Curated chemical-gene interactions, Comparative Toxicogenomics Database
Organism: Mus musculus

The compound results in increased expression of protein:
- Cyp1a1, Cyp1a2 (PMID 15618653)
- Grk2 (PMID 10455254)

The compound results in decreased expression of mRNA:
- Ppargc1a (PMID 17446185)

The compound results in increased phosphorylation of protein:
- Rps6kb1 (PMID 16537399)

Interactions in context:
- ADRB3 affects the susceptibility to the compound (PMID 11159692)
- the compound inhibits the reaction [AGT protein modified form results in increased abundance of Superoxides] (PMID 12606818)
- the compound inhibits the reaction [Isoproterenol promotes the reaction [Dexamethasone results in increased expression of AGT protein]] (PMID 7843740)
- the compound inhibits the reaction [Arsenic Trioxide results in increased expression of BAX protein] (PMID 36707890)
- the compound inhibits the reaction [Arsenic Trioxide results in decreased expression of BCL2 protein] (PMID 36707890)
- BDKRB2 affects the susceptibility to [the compound co-treated with Atropine] (PMID 10614985)
- the compound inhibits the reaction [Norepinephrine inhibits the reaction [Lipopolysaccharides results in increased secretion of CCL3 protein]] (PMID 9863660)
- the compound promotes the reaction [Lipopolysaccharides results in increased secretion of CCL3 protein] (PMID 9863660)
- the compound inhibits the reaction [Isoproterenol results in decreased expression of COL2A1 mRNA] (PMID 21177286)
- the compound inhibits the reaction [Isoproterenol results in decreased expression of COL2A1 protein] (PMID 21177286)
- the compound inhibits the reaction [Arsenic Trioxide results in decreased expression of KCNQ1OT1 mRNA] (PMID 36707890)
- the compound inhibits the reaction [Arsenic Trioxide results in increased expression of MIR34A mRNA] (PMID 36707890)
- the compound inhibits the reaction [Clenbuterol results in increased activity of ODC1 protein] (PMID 10353628)
- the compound inhibits the reaction [Isoproterenol results in increased activity of ODC1 protein] (PMID 6284819)
- [the compound co-treated with Prazosin] inhibits the reaction [Norepinephrine results in increased expression of PPARGC1A mRNA] (PMID 16513826)
- the compound inhibits the reaction [Clenbuterol results in increased expression of PPARGC1A mRNA] (PMID 17446185)
- the compound promotes the reaction [Lipopolysaccharides results in increased expression of PTGS2 protein] (PMID 12872987)
- Sirolimus inhibits the reaction [the compound results in increased phosphorylation of RPS6KB1 protein] (PMID 16537399)
- the compound inhibits the reaction [Arsenic Trioxide results in decreased expression of SIRT1 mRNA] (PMID 36707890)
- the compound inhibits the reaction [Arsenic Trioxide results in decreased expression of SIRT1 protein] (PMID 36707890)
- the compound inhibits the reaction [[Isoproterenol co-treated with Phenylephrine] results in increased expression of SLC8A1 protein] (PMID 15621046)
- the compound inhibits the reaction [Epinephrine results in decreased expression of THY1] (PMID 7558147)
- the compound inhibits the reaction [Isoproterenol results in decreased expression of THY1] (PMID 7558147)
- the compound inhibits the reaction [Norepinephrine results in decreased expression of THY1] (PMID 7558147)
- the compound inhibits the reaction [Norepinephrine results in increased expression of VEGFA mRNA] (PMID 10788502)

Effects on cell and tissue processes:
- the compound inhibits the reaction [Norepinephrine results in increased apoptotic cell clearance], in Peritoneum, Macrophages, Cells, Cultured (PMID 14674709)
- the compound inhibits the reaction [AGT protein modified form results in increased apoptotic process], in Cell Line, Transformed, Mesangial Cells (PMID 12606818)
- the compound inhibits the reaction [Arsenic Trioxide results in increased apoptotic process], in Myocytes, Cardiac, Cells, Cultured (PMID 36707890)
- the compound inhibits the reaction [Arsenic Trioxide results in increased apoptotic process], in Myocytes, Cardiac (PMID 36707890)
- the compound inhibits the reaction [Morphine results in increased apoptotic process], in Macrophages, Cell Line (PMID 15039469)
- the compound inhibits the reaction [Norepinephrine results in increased cell chemotaxis], in Peritoneum, Macrophages, Cells, Cultured (PMID 14674709)
- the compound inhibits the reaction [Isoproterenol results in decreased cell population proliferation], in Palate, Mesoderm, Cells, Cultured (PMID 3003122)
- the compound inhibits the reaction [INS protein results in increased establishment of protein localization to plasma membrane], in 3T3-L1 Cells (PMID 30591588)
- the compound inhibits the reaction [[INS protein results in increased establishment of protein localization to plasma membrane] which affects the localization of SLC2A4 protein], in 3T3-L1 Cells (PMID 30591588)
- the compound inhibits the reaction [Isoproterenol results in increased gamma-aminobutyric acid import], in Frontal Lobe (PMID 30170018)
- the compound inhibits the reaction [Isoproterenol results in increased glycogen catabolic process], in Diaphragm (PMID 978457)
- the compound inhibits the reaction [Isoproterenol results in increased lipid catabolic process], in Adipocytes, Brown, Cell Line (PMID 2877896)
- the compound inhibits the reaction [sibutramine metabolite results in increased lipid catabolic process], in Adipocytes (PMID 17111299)
- [Atropine co-treated with the compound] results in increased negative regulation of heart rate, in Heart (PMID 26831068)
- CACNA1D protein affects the reaction [[Atropine co-treated with the compound] results in increased negative regulation of heart rate], in Heart (PMID 26831068)
- the compound inhibits the reaction [Morphine results in increased response to oxidative stress], in Macrophages, Cell Line (PMID 15039469)
- the compound inhibits the reaction [Endotoxins results in increased vasodilation], in Subcutaneous Tissue (PMID 6123488)

Compound: Propranolol (MeSH D011433)
